Air Pollutants (part 8 of 49)
Mus musculus, Comparative Toxicogenomics Database, MeSH D000393

- [Air Pollutants results in increased abundance of Ozone] which results in increased expression of CDKN1B mRNA (PMID 27106289)
- [Air Pollutants results in increased abundance of Particulate Matter] which results in increased expression of CDKN1B mRNA (PMID 32579111)
- [Air Pollutants results in increased abundance of Particulate Matter] which results in decreased expression of CDKN1C mRNA (PMID 29883952)
- [Air Pollutants results in increased abundance of Particulate Matter] which results in decreased expression of CDKN2C mRNA (PMID 36008994)
- [Air Pollutants results in increased abundance of [Ozone co-treated with Soot]] which results in increased expression of CDKN3 mRNA (PMID 34911549)
- [Air Pollutants results in increased abundance of Ozone] which results in increased expression of CDKN3 mRNA (PMID 27106289, 34911549)
- [Air Pollutants results in increased abundance of Particulate Matter] which results in decreased expression of CDKN3 mRNA (PMID 36008994)
- [Air Pollutants results in increased abundance of [Ozone co-treated with Soot]] which results in decreased expression of CDO1 mRNA (PMID 34911549)
- [Air Pollutants results in increased abundance of Ozone] which results in decreased expression of CDO1 mRNA (PMID 34911549)
- [Air Pollutants results in increased abundance of [Ozone co-treated with Soot]] which results in decreased expression of CDR2 mRNA (PMID 34911549)
- [Air Pollutants results in increased abundance of Ozone] which results in decreased expression of CDR2 mRNA (PMID 34911549)
- [Air Pollutants results in increased abundance of Particulate Matter] which results in increased expression of CDR2 mRNA (PMID 34356074)
- [Air Pollutants results in increased abundance of Soot] which results in increased expression of CDR2 mRNA (PMID 34911549)
- [Air Pollutants results in increased abundance of [Ozone co-treated with Soot]] which results in decreased expression of CDS2 mRNA (PMID 34911549)
- [Air Pollutants results in increased abundance of [Ozone co-treated with Soot]] which results in increased expression of CDT1 mRNA (PMID 34911549)
- [Air Pollutants results in increased abundance of Ozone] which results in increased expression of CDT1 mRNA (PMID 34911549)
- [Air Pollutants results in increased abundance of Soot] which results in increased expression of CEACAM1 mRNA (PMID 34911549)
- [Air Pollutants results in increased abundance of Ozone] which results in decreased expression of CEACAM13 mRNA (PMID 27106289)
- [Air Pollutants results in increased abundance of Ozone] which results in increased expression of CEACAM15 mRNA (PMID 27106289)
- [Air Pollutants results in increased abundance of [Ozone co-treated with Soot]] which results in decreased expression of CEBPD mRNA (PMID 34911549)
- [Air Pollutants results in increased abundance of Ozone] which results in decreased expression of CEBPD mRNA (PMID 34911549)
- [Air Pollutants results in increased abundance of Particulate Matter] which affects the expression of CEBPD mRNA (PMID 32636363)
- [Air Pollutants results in increased abundance of [Ozone co-treated with Soot]] which results in increased expression of CEBPZOS mRNA (PMID 34911549)
- [Air Pollutants results in increased abundance of Particulate Matter] which results in increased expression of CEBPZOS mRNA (PMID 32579111)
- [Air Pollutants results in increased abundance of Particulate Matter] which results in increased expression of CELF1 mRNA (PMID 32579111)
- [Air Pollutants results in increased abundance of Particulate Matter] which results in increased expression of CELF3 mRNA (PMID 32579111)
- [Air Pollutants results in increased abundance of Ozone] which results in increased expression of CELF5 mRNA (PMID 27106289, 34911549)
- [Air Pollutants results in increased abundance of Particulate Matter] which results in increased expression of CELF5 mRNA (PMID 32579111)
- [Air Pollutants results in increased abundance of Ozone] which results in increased expression of CELF6 mRNA (PMID 27106289)
- [Air Pollutants results in increased abundance of Particulate Matter] which results in increased expression of CELSR2 mRNA (PMID 32579111)
- [Air Pollutants results in increased abundance of Particulate Matter] which results in increased expression of CELSR3 mRNA (PMID 32579111)
- [Air Pollutants results in increased abundance of [Ozone co-treated with Soot]] which results in decreased expression of CEMIP2 mRNA (PMID 34911549)
- [Air Pollutants results in increased abundance of [Ozone co-treated with Soot]] which results in increased expression of CENPA mRNA (PMID 34911549)
- [Air Pollutants results in increased abundance of Ozone] which results in increased expression of CENPA mRNA (PMID 27106289, 34911549)
- [Air Pollutants results in increased abundance of Particulate Matter] which results in decreased expression of CENPA mRNA (PMID 36008994)
- [Air Pollutants results in increased abundance of Particulate Matter] which results in increased expression of CENPB mRNA (PMID 29883952)
- [Air Pollutants results in increased abundance of [Ozone co-treated with Soot]] which results in increased expression of CENPE mRNA (PMID 34911549)
- [Air Pollutants results in increased abundance of Ozone] which results in increased expression of CENPE mRNA (PMID 27106289, 34911549)
- [Air Pollutants results in increased abundance of Particulate Matter] which results in decreased expression of CENPE mRNA (PMID 36008994)
- [Air Pollutants results in increased abundance of [Ozone co-treated with Soot]] which results in increased expression of CENPF mRNA (PMID 34911549)
- [Air Pollutants results in increased abundance of Ozone] which results in increased expression of CENPF mRNA (PMID 27106289, 34911549)
- [Air Pollutants results in increased abundance of Particulate Matter] which results in decreased expression of CENPF mRNA (PMID 36008994)
- [Air Pollutants results in increased abundance of [Ozone co-treated with Soot]] which results in increased expression of CENPH mRNA (PMID 34911549)
- [Air Pollutants results in increased abundance of Ozone] which results in increased expression of CENPH mRNA (PMID 27106289, 34911549)
- [Air Pollutants results in increased abundance of Particulate Matter] which results in decreased expression of CENPH mRNA (PMID 36008994)
- [Air Pollutants results in increased abundance of [Ozone co-treated with Soot]] which results in increased expression of CENPI mRNA (PMID 34911549)
- [Air Pollutants results in increased abundance of Ozone] which results in increased expression of CENPI mRNA (PMID 34911549)
- [Air Pollutants results in increased abundance of Particulate Matter] which results in decreased expression of CENPI mRNA (PMID 36008994)
- [Air Pollutants results in increased abundance of [Ozone co-treated with Soot]] which results in increased expression of CENPK mRNA (PMID 34911549)
- [Air Pollutants results in increased abundance of Ozone] which results in increased expression of CENPK mRNA (PMID 27106289, 34911549)
- [Air Pollutants results in increased abundance of Particulate Matter] which results in decreased expression of CENPK mRNA (PMID 36008994)
- [Air Pollutants results in increased abundance of [Ozone co-treated with Soot]] which results in increased expression of CENPL mRNA (PMID 34911549)
- [Air Pollutants results in increased abundance of Ozone] which results in increased expression of CENPL mRNA (PMID 34911549)
- [Air Pollutants results in increased abundance of [Ozone co-treated with Soot]] which results in increased expression of CENPM mRNA (PMID 34911549)
- [Air Pollutants results in increased abundance of Ozone] which results in increased expression of CENPM mRNA (PMID 27106289, 34911549)
- [Air Pollutants results in increased abundance of Particulate Matter] which results in decreased expression of CENPM mRNA (PMID 36008994)
- [Air Pollutants results in increased abundance of [Ozone co-treated with Soot]] which results in increased expression of CENPN mRNA (PMID 34911549)
- [Air Pollutants results in increased abundance of Ozone] which results in increased expression of CENPN mRNA (PMID 27106289, 34911549)
- [Air Pollutants results in increased abundance of Particulate Matter] which results in decreased expression of CENPN mRNA (PMID 36008994)
- [Air Pollutants results in increased abundance of [Ozone co-treated with Soot]] which results in increased expression of CENPP mRNA (PMID 34911549)
- [Air Pollutants results in increased abundance of Ozone] which results in increased expression of CENPP mRNA (PMID 27106289, 34911549)
- [Air Pollutants results in increased abundance of Particulate Matter] which results in decreased expression of CENPP mRNA (PMID 36008994)
- [Air Pollutants results in increased abundance of [Ozone co-treated with Soot]] which results in increased expression of CENPQ mRNA (PMID 34911549)
- [Air Pollutants results in increased abundance of Ozone] which results in increased expression of CENPQ mRNA (PMID 34911549)
- [Air Pollutants results in increased abundance of [Ozone co-treated with Soot]] which results in increased expression of CENPS mRNA (PMID 34911549)
- [Air Pollutants results in increased abundance of Ozone] which results in increased expression of CENPS mRNA (PMID 34911549)
- [Air Pollutants results in increased abundance of [Ozone co-treated with Soot]] which results in increased expression of CENPU mRNA (PMID 34911549)
- [Air Pollutants results in increased abundance of Ozone] which results in increased expression of CENPU mRNA (PMID 34911549)
- [Air Pollutants results in increased abundance of Particulate Matter] which results in decreased expression of CENPU mRNA (PMID 36008994)
- [Air Pollutants results in increased abundance of [Ozone co-treated with Soot]] which results in increased expression of CENPV mRNA (PMID 34911549)
- [Air Pollutants results in increased abundance of [Ozone co-treated with Soot]] which results in increased expression of CENPW mRNA (PMID 34911549)
- [Air Pollutants results in increased abundance of Ozone] which results in increased expression of CENPW mRNA (PMID 34911549)
- [Air Pollutants results in increased abundance of Particulate Matter] which results in decreased expression of CEP112OS1 mRNA (PMID 29883952)
- [Air Pollutants results in increased abundance of Ozone] which results in increased expression of CEP120 mRNA (PMID 27106289)
- [Air Pollutants results in increased abundance of [Ozone co-treated with Soot]] which results in increased expression of CEP128 mRNA (PMID 34911549)
- [Air Pollutants results in increased abundance of Particulate Matter] which results in increased expression of CEP131 mRNA (PMID 32579111)
- [Air Pollutants results in increased abundance of [Ozone co-treated with Soot]] which results in increased expression of CEP152 mRNA (PMID 34911549)
- [Air Pollutants results in increased abundance of Ozone] which results in increased expression of CEP152 mRNA (PMID 34911549)
- [Air Pollutants results in increased abundance of Ozone] which results in decreased expression of CEP164 mRNA (PMID 27106289)
- [Air Pollutants results in increased abundance of Particulate Matter] which results in increased expression of CEP164 mRNA (PMID 32579111)
- [Air Pollutants results in increased abundance of Particulate Matter] which results in increased expression of CEP170B mRNA (PMID 32579111)
- [Air Pollutants results in increased abundance of Particulate Matter] which results in decreased expression of CEP19 mRNA (PMID 29883952)
- [Air Pollutants results in increased abundance of Ozone] which results in increased expression of CEP20 mRNA (PMID 34911549)
- [Air Pollutants results in increased abundance of Particulate Matter] which affects the expression of CEP20 mRNA (PMID 29883952)
- [Air Pollutants results in increased abundance of Particulate Matter] which results in increased expression of CEP250 mRNA (PMID 32579111)
- [Air Pollutants results in increased abundance of [Ozone co-treated with Soot]] which results in increased expression of CEP295 mRNA (PMID 34911549)
- [Air Pollutants results in increased abundance of Ozone] which results in increased expression of CEP295 mRNA (PMID 34911549)
- [Air Pollutants results in increased abundance of Soot] which results in increased expression of CEP295 mRNA (PMID 34911549)
- [Air Pollutants results in increased abundance of [Ozone co-treated with Soot]] which results in increased expression of CEP41 mRNA (PMID 34911549)
- [Air Pollutants results in increased abundance of Ozone] which results in increased expression of CEP41 mRNA (PMID 34911549)
- [Air Pollutants results in increased abundance of [Ozone co-treated with Soot]] which results in increased expression of CEP43 mRNA (PMID 34911549)
- [Air Pollutants results in increased abundance of Ozone] which results in increased expression of CEP43 mRNA (PMID 34911549)
- [Air Pollutants results in increased abundance of [Ozone co-treated with Soot]] which results in increased expression of CEP55 mRNA (PMID 34911549)
- [Air Pollutants results in increased abundance of Ozone] which results in increased expression of CEP55 mRNA (PMID 24381131, 27106289)
- [Air Pollutants results in increased abundance of Particulate Matter] which results in decreased expression of CEP55 mRNA (PMID 36008994)
- [Air Pollutants results in increased abundance of [Ozone co-treated with Soot]] which results in increased expression of CEP57 mRNA (PMID 34911549)
- [Air Pollutants results in increased abundance of [Ozone co-treated with Soot]] which results in increased expression of CEP57L1 mRNA (PMID 34911549)
- [Air Pollutants results in increased abundance of Ozone] which results in increased expression of CEP57L1 mRNA (PMID 34911549)
- [Air Pollutants results in increased abundance of [Ozone co-treated with Soot]] which results in increased expression of CEP78 mRNA (PMID 34911549)
- [Air Pollutants results in increased abundance of Ozone] which results in increased expression of CEP78 mRNA (PMID 34911549)
- [Air Pollutants results in increased abundance of [Ozone co-treated with Soot]] which results in increased expression of CEP83 mRNA (PMID 34911549)
- [Air Pollutants results in increased abundance of [Ozone co-treated with Soot]] which results in increased expression of CEP89 mRNA (PMID 34911549)
- [Air Pollutants results in increased abundance of Particulate Matter] which results in decreased expression of CERK mRNA (PMID 36008994)
- [Air Pollutants results in increased abundance of Particulate Matter] which results in increased expression of CERS1 mRNA (PMID 32579111)
- [Air Pollutants results in increased abundance of [Ozone co-treated with Soot]] which results in increased expression of CERS3 mRNA (PMID 34911549)
- [Air Pollutants results in increased abundance of Ozone] which results in increased expression of CERS3 mRNA (PMID 34911549)
- [Air Pollutants results in increased abundance of [Ozone co-treated with Soot]] which results in decreased expression of CES1F mRNA (PMID 34911549)
- [Air Pollutants results in increased abundance of Ozone] which results in decreased expression of CES1F mRNA (PMID 34911549)
- [Air Pollutants results in increased abundance of [Ozone co-treated with Soot]] which results in increased expression of CES1G mRNA (PMID 34911549)
- [Air Pollutants results in increased abundance of Ozone] which results in increased expression of CES1G mRNA (PMID 34911549)
- [Air Pollutants results in increased abundance of [Ozone co-treated with Soot]] which results in decreased expression of CES2B mRNA (PMID 34911549)
- [Air Pollutants results in increased abundance of Ozone] which results in decreased expression of CES2B mRNA (PMID 27106289)
- [Air Pollutants results in increased abundance of [Ozone co-treated with Soot]] which results in decreased expression of CES2E mRNA (PMID 34911549)
- [Air Pollutants results in increased abundance of Ozone] which results in decreased expression of CES2E mRNA (PMID 27106289)
- [Air Pollutants results in increased abundance of [Ozone co-treated with Soot]] which results in decreased expression of CES2G mRNA (PMID 34911549)
- [Air Pollutants results in increased abundance of Ozone] which results in decreased expression of CES2G mRNA (PMID 34911549)
- [Air Pollutants results in increased abundance of Ozone] which results in increased expression of CES3B mRNA (PMID 27106289)
- [Air Pollutants results in increased abundance of [Ozone co-treated with Soot]] which results in increased expression of CETN2 mRNA (PMID 34911549)
- [Air Pollutants results in increased abundance of Particulate Matter] which results in increased expression of CETN2 mRNA (PMID 32579111)
- [Air Pollutants results in increased abundance of [Ozone co-treated with Soot]] which results in increased expression of CETN4 mRNA (PMID 34911549)
- [Air Pollutants results in increased abundance of [Ozone co-treated with Soot]] which results in increased expression of CFAP161 mRNA (PMID 34911549)
- [Air Pollutants results in increased abundance of [Ozone co-treated with Soot]] which results in increased expression of CFAP20DC mRNA (PMID 34911549)
- [Air Pollutants results in increased abundance of [Ozone co-treated with Soot]] which results in increased expression of CFAP210 mRNA (PMID 34911549)
- [Air Pollutants results in increased abundance of [Ozone co-treated with Soot]] which results in increased expression of CFAP298 mRNA (PMID 34911549)
- [Air Pollutants results in increased abundance of [Ozone co-treated with Soot]] which results in increased expression of CFAP300 mRNA (PMID 34911549)
- [Air Pollutants results in increased abundance of Ozone] which results in increased expression of CFAP300 mRNA (PMID 34911549)
- [Air Pollutants results in increased abundance of [Ozone co-treated with Soot]] which results in increased expression of CFAP36 mRNA (PMID 34911549)
- [Air Pollutants results in increased abundance of Ozone] which results in increased expression of CFAP36 mRNA (PMID 34911549)
- [Air Pollutants results in increased abundance of [Ozone co-treated with Soot]] which results in increased expression of CFAP45 mRNA (PMID 34911549)
- [Air Pollutants results in increased abundance of [Ozone co-treated with Soot]] which results in increased expression of CFAP52 mRNA (PMID 34911549)
- [Air Pollutants results in increased abundance of Ozone] which results in decreased expression of CFAP57 mRNA (PMID 34911549)
- [Air Pollutants results in increased abundance of [Ozone co-treated with Soot]] which results in decreased expression of CFAP58 mRNA (PMID 34911549)
- [Air Pollutants results in increased abundance of Ozone] which results in decreased expression of CFAP58 mRNA (PMID 34911549)
- [Air Pollutants results in increased abundance of Particulate Matter] which results in increased expression of CFAP73 mRNA (PMID 29883952)
- [Air Pollutants results in increased abundance of Particulate Matter] which results in increased expression of CFB mRNA (PMID 30682754)
- [Air Pollutants results in increased abundance of [Ozone co-treated with Soot]] which results in decreased expression of CFD mRNA (PMID 34911549)
- [Air Pollutants results in increased abundance of [Ozone co-treated with Soot]] which results in decreased expression of CFH mRNA (PMID 34911549)
- [Air Pollutants results in increased abundance of Ozone] which results in increased expression of CFI mRNA (PMID 34911549)
- [Air Pollutants results in increased abundance of Particulate Matter] which results in increased expression of CFI mRNA (PMID 29883952)
- [Air Pollutants results in increased abundance of [Ozone co-treated with Soot]] which results in decreased expression of CFP mRNA (PMID 34911549)
- [Air Pollutants results in increased abundance of [Ozone co-treated with Soot]] which results in decreased expression of CFTR mRNA (PMID 34911549)
- [Air Pollutants results in increased abundance of Particulate Matter] which results in increased expression of CFTR mRNA (PMID 32579111)
- [Air Pollutants results in increased abundance of [Ozone co-treated with Soot]] which results in increased expression of CGREF1 mRNA (PMID 34911549)
- [Air Pollutants results in increased abundance of [Ozone co-treated with Soot]] which results in increased expression of CH25H mRNA (PMID 34911549)
- [Air Pollutants results in increased abundance of Ozone] which results in increased expression of CH25H mRNA (PMID 24381131, 27106289, 34911549)
- [Air Pollutants results in increased abundance of Particulate Matter] which results in increased expression of CHAC1 mRNA (PMID 34356074, 36008994)
- [Air Pollutants results in increased abundance of [Ozone co-treated with Soot]] which results in increased expression of CHAC2 mRNA (PMID 34911549)
- [Air Pollutants results in increased abundance of Ozone] which results in increased expression of CHAC2 mRNA (PMID 34911549)
- [Air Pollutants results in increased abundance of Ozone] which results in decreased expression of CHAD mRNA (PMID 34911549)
- [Air Pollutants results in increased abundance of [Ozone co-treated with Soot]] which results in increased expression of CHAF1A mRNA (PMID 34911549)
- [Air Pollutants results in increased abundance of Ozone] which results in increased expression of CHAF1A mRNA (PMID 27106289, 34911549)
- [Air Pollutants results in increased abundance of [Ozone co-treated with Soot]] which results in increased expression of CHAF1B mRNA (PMID 34911549)
- [Air Pollutants results in increased abundance of Ozone] which results in increased expression of CHAF1B mRNA (PMID 27106289, 34911549)
- [Air Pollutants results in increased abundance of Particulate Matter] which results in increased expression of CHCHD1 mRNA (PMID 32579111)
- [Air Pollutants results in increased abundance of Particulate Matter] which results in increased expression of CHCHD2 mRNA (PMID 32579111)
- [Air Pollutants results in increased abundance of Ozone] which results in decreased expression of CHCHD7 mRNA (PMID 34911549)
- [Air Pollutants results in increased abundance of Particulate Matter] which results in increased expression of CHD4 mRNA (PMID 32579111)
- [Air Pollutants results in increased abundance of [Ozone co-treated with Soot]] which results in increased expression of CHD5 mRNA (PMID 34911549)
- [Air Pollutants results in increased abundance of Particulate Matter] which results in increased expression of CHD5 mRNA (PMID 32579111)
- [Air Pollutants results in increased abundance of Ozone] which results in decreased expression of CHD6 mRNA (PMID 27106289)
- [Air Pollutants results in increased abundance of Ozone] which results in decreased expression of CHD7 mRNA (PMID 34911549)
- [Air Pollutants results in increased abundance of [Ozone co-treated with Soot]] which results in increased expression of CHEK1 mRNA (PMID 34911549)
- [Air Pollutants results in increased abundance of Ozone] which results in increased expression of CHEK1 mRNA (PMID 27106289, 34911549)
- [Air Pollutants results in increased abundance of Particulate Matter] which results in decreased expression of CHEK2 mRNA (PMID 36008994)
- [Air Pollutants results in increased abundance of Particulate Matter] which results in increased expression of CHGA mRNA (PMID 32579111)
- [[Air Pollutants results in increased abundance of Particulate Matter] which co-treated with Ovalbumin] results in increased expression of CHI3L1 mRNA (PMID 32846909)
- [Air Pollutants results in increased abundance of Particulate Matter] which results in increased expression of CHI3L1 mRNA (PMID 32846909)
- [Air Pollutants results in increased abundance of Ozone] which results in increased expression of CHI3L4 mRNA (PMID 27106289)
- [Air Pollutants results in increased abundance of [Ozone co-treated with Soot]] which results in increased expression of CHIA1 mRNA (PMID 34911549)
- [Air Pollutants results in increased abundance of [Ozone co-treated with Soot]] which results in decreased expression of CHIC1 mRNA (PMID 34911549)
- [Air Pollutants results in increased abundance of Soot] which results in increased expression of CHIC2 mRNA (PMID 34911549)
- [Air Pollutants results in increased abundance of Ozone] which results in increased expression of CHID1 mRNA (PMID 34911549)
- [Air Pollutants results in increased abundance of [Ozone co-treated with Soot]] which results in increased expression of CHIL3 mRNA (PMID 34911549)
- [Air Pollutants results in increased abundance of Ozone] which results in increased expression of CHIL3 mRNA (PMID 34911549)
- [Air Pollutants results in increased abundance of Ozone] which results in increased expression of CHIL4 mRNA (PMID 26203683, 34911549)
- [Air Pollutants results in increased abundance of Particulate Matter] which results in increased expression of CHIT1 mRNA (PMID 32846909)
- [Air Pollutants results in increased abundance of [Ozone co-treated with Soot]] which results in decreased expression of CHKA mRNA (PMID 34911549)
- [Air Pollutants results in increased abundance of [Ozone co-treated with Soot]] which results in increased expression of CHL1 mRNA (PMID 34911549)
- [Air Pollutants results in increased abundance of Ozone] which results in increased expression of CHL1 mRNA (PMID 27106289, 34911549)
- [Air Pollutants results in increased abundance of Particulate Matter] which results in decreased expression of CHL1 mRNA (PMID 34356074)
- [Air Pollutants results in increased abundance of Ozone] which results in increased expression of CHM mRNA (PMID 27106289)
- [Air Pollutants results in increased abundance of Particulate Matter] which results in increased expression of CHML mRNA (PMID 39002939)
- [Air Pollutants results in increased abundance of Particulate Matter] which results in increased expression of CHMP3 mRNA (PMID 32579111)
- [Air Pollutants results in increased abundance of Soot] which results in increased expression of CHORDC1 mRNA (PMID 34911549)
- [Air Pollutants results in increased abundance of [Ozone co-treated with Soot]] which results in decreased expression of CHP2 mRNA (PMID 34911549)
- [Air Pollutants results in increased abundance of [Ozone co-treated with Soot]] which results in decreased expression of CHRDL1 mRNA (PMID 34911549)
- [Air Pollutants results in increased abundance of Ozone] which results in decreased expression of CHRDL1 mRNA (PMID 34911549)
- [Air Pollutants results in increased abundance of Ozone] which results in increased expression of CHRDL2 mRNA (PMID 27106289)
- [Air Pollutants results in increased abundance of Particulate Matter] which results in increased expression of CHRM1 mRNA (PMID 32579111)
- [Air Pollutants results in increased abundance of Particulate Matter] which results in increased expression of CHRNA1 mRNA (PMID 32780721)
- [Air Pollutants results in increased abundance of Ozone] which results in decreased expression of CHRNA6 mRNA (PMID 27106289)
- [Air Pollutants results in increased abundance of Particulate Matter] which results in decreased expression of CHRNB1 mRNA (PMID 29883952)
- [Air Pollutants results in increased abundance of Particulate Matter] which results in increased expression of CHRNB1 mRNA (PMID 32780721)
- [Air Pollutants results in increased abundance of [Ozone co-treated with Soot]] which results in decreased expression of CHST1 mRNA (PMID 34911549)
- [Air Pollutants results in increased abundance of Ozone] which results in decreased expression of CHST1 mRNA (PMID 34911549)
- [Air Pollutants results in increased abundance of Particulate Matter] which results in increased expression of CHST1 mRNA (PMID 32579111, 34356074)
- [Air Pollutants results in increased abundance of [Ozone co-treated with Soot]] which results in decreased expression of CHST10 mRNA (PMID 34911549)
- [Air Pollutants results in increased abundance of Ozone] which results in decreased expression of CHST10 mRNA (PMID 34911549)
- [Air Pollutants results in increased abundance of Particulate Matter] which results in increased expression of CHST12 mRNA (PMID 32579111)
- [Air Pollutants results in increased abundance of [Ozone co-treated with Soot]] which results in decreased expression of CHST15 mRNA (PMID 34911549)
- [Air Pollutants results in increased abundance of [Ozone co-treated with Soot]] which results in decreased expression of CHST2 mRNA (PMID 34911549)
- [Air Pollutants results in increased abundance of [Ozone co-treated with Soot]] which results in decreased expression of CHST3 mRNA (PMID 34911549)
- [Air Pollutants results in increased abundance of Particulate Matter] which results in decreased expression of CHST5 mRNA (PMID 39002939)
- [Air Pollutants results in increased abundance of [Ozone co-treated with Soot]] which results in increased expression of CHTF18 mRNA (PMID 34911549)
- [Air Pollutants results in increased abundance of Ozone] which results in increased expression of CHTF18 mRNA (PMID 27106289)
- [Air Pollutants results in increased abundance of Particulate Matter] which results in increased expression of CHUK mRNA (PMID 20932730)
- [Air Pollutants results in increased abundance of Particulate Matter] which results in increased expression of CHURC1 mRNA (PMID 32579111)
- [Air Pollutants results in increased abundance of [Ozone co-treated with Soot]] which results in increased expression of CIAO2A mRNA (PMID 34911549)
- [Air Pollutants results in increased abundance of Particulate Matter] which results in increased expression of CIAO2A mRNA (PMID 32579111)
- [Air Pollutants results in increased abundance of [Ozone co-treated with Soot]] which results in decreased expression of CIART mRNA (PMID 34911549)
- [Air Pollutants results in increased abundance of Ozone] which results in decreased expression of CIART mRNA (PMID 34911549)
